Category: LysM domain containing
Organism: Homo sapiens
Source: HGNC, mainclass

Members (4):
- LYSMD1, LYSMD2, LYSMD3, LYSMD4